Itch: innate immunity interactions
Curated in InnateDB. Organism: Mus musculus.

Itch interacts with Ndfip1 (physical association). anti tag coimmunoprecipitation, kidney cell line, PMID 18819914; affinity chromatography technology, PMID 17137798
Itch interacts with Ripk1 (physical association). coimmunoprecipitation, embryonic fibroblast cell line, PMID 18246070; anti bait coimmunoprecipitation, Embryonic fibroblast, PMID 21765415; affinity chromatography technology, PMID 18246070
Itch interacts with Traf2 (physical association). coimmunoprecipitation, fibroblast, embryonic fibroblast cell line, PMID 20185725; affinity chromatography technology, PMID 20185725; affinity chromatography technology, PMID 21765415
Itch interacts with Traf6 (physical association). coimmunoprecipitation, embryonic fibroblast cell line, PMID 18246070; coimmunoprecipitation, fibroblast, embryonic fibroblast cell line, PMID 20185725; affinity chromatography technology, PMID 20185725; affinity chromatography technology, PMID 21765415; affinity chromatography technology, PMID 18246070; affinity chromatography technology, PMID 23782702
NOTCH1 interacts with Itch (physical association). anti tag coimmunoprecipitation, fibroblast, PMID 18628966; affinity chromatography technology, PMID 18628966
Notch1 interacts with Itch (physical association). anti bait coimmunoprecipitation, bone marrow, PMID 21478879
Rela interacts with Itch (physical association; Itch dna). chromatin immunoprecipitation assay, skeletal muscle myoblast, myoblast cell line, PMID 28298321
Relb interacts with Itch (physical association; Itch dna). chromatin immunoprecipitation assay, skeletal muscle myoblast, myoblast cell line, PMID 28298321
Tax1bp1 interacts with Itch (physical association). coimmunoprecipitation, embryonic fibroblast cell line, PMID 18246070; anti bait coimmunoprecipitation, Embryonic fibroblast, PMID 21765415; affinity chromatography technology, PMID 21765415
Ubiquitination reaction involving Notch1 and Itch (ubiquitination reaction; Itch as enzyme, Notch1 as enzyme target). enzymatic study, PMID 10940313
Ubiquitination reaction involving Smad2 and Itch (ubiquitination reaction; Itch as enzyme, Smad2 as enzyme target). enzymatic study, kidney cell line, PMID 15350225